Organism: Homo sapiens

Regulation collected from pathway and interaction resources:
Signalling regulators without a cited paper, each acts on [this gene product]: ATM [SPIKE]
NFIC (Nuclear factor 1 C-type) induces transcription of [this gene product] [RegNetwork, TRED, TRRUST, DoRothEA confidence A; PMID 11118217]
Binding partners, no direction known: GTF3C1 [HINT, IntAct; PMID 17409385, 20543138, 33961781, 37418517]; GTF3C4 [HINT, HPRD; PMID 10523658, 33961781, 37418517]; RB1 [HPRD, MPPI, SPIKE; PMID 9169441, 16189514]

Intercellular roles and location: intracellular

Target: GTF3C2
Identifier: Q8WUA4
Protein name: General transcription factor 3C polypeptide 2